A KEGG ortholog group

Functional classification:
* KEGG Orthology (KO) > Brite Hierarchies > Protein families: signaling and cellular processes > Exosome
* KEGG Orthology (KO) > Brite Hierarchies > RNA family > Non-coding RNAs
* Exosome > Exosomal RNA > Exosomal RNA of hepatic cancer cells
* Non-coding RNAs > Other eukaryotic RNA > Micro RNA

The ortholog described above: microRNA 142
KEGG ortholog K17022
Symbol: MIR142

Genes in model organisms:
* Homo sapiens (human): MIR142
* Mus musculus (house mouse): Mir142b, Mir142
* Rattus norvegicus (rat): Mir142
* Danio rerio (zebrafish): mir142a, mir142b

References:
* Lv M et al. An oncogenic role of miR-142-3p in human T-cell acute lymphoblastic leukemia (T-ALL) by targeting glucocorticoid receptor-alpha and cAMP/PKA pathways. Leukemia 26:769-77 (2012) PMID:21979877
